simvastatin hydroxyacid
Homo sapiens, Comparative Toxicogenomics Database, MeSH C532833

Interactions in context:
- SLCO1B1 gene polymorphism results in increased abundance of simvastatin hydroxyacid (PMID 24403518)
